Olfr49 (MGI:MGI:1333764)
Organism: Mus musculus
Type: Gene Ontology causal activity model

Annotated activities:
- Or6e1 has isoprenoid binding; input CHEBI:47586 [PMID 9875846]
- Or6e1 acts causally upstream of or within sensory perception of smell [PMID 14611657]
- Or6e1 acts causally upstream of or within G protein-coupled receptor signaling pathway [PMID 14611657]
- Or6e1 has olfactory receptor activity; input citronellal [PMID 9875846]
- Or6e1 has olfactory receptor activity [PMID 14611657]
Other statements:
- Or6e1 (located in membrane) [PMID 14611657]